Glycan: GT3
KEGG glycan G00118
Also called: (Gal)1 (Glc)1 (Neu5Ac)3 (Cer)1

Properties
* Mass: 1198.1 (Cer)
* Composition: (Gal)1 (Glc)1 (Neu5Ac)3 (Cer)1

Pathways
* Glycosphingolipid biosynthesis - ganglio series (map00604)
* Metabolic pathways (map01100)

Modules
* Glycosphingolipid biosynthesis, ganglio series, LacCer => GT3 (M00069)

Classification
* Lipids > SP  Sphingolipids > SP06 Acidic glycosphingolipids > SP0601 Gangliosides

Comment
* Same as: C06299
